Pathway figure: Mitochondrial dynamics imbalance activates cytoplasmic innate immune pathways to promote atherosclerotic plaque instability
Paper: Mitochondrial homeostasis: the central hub governing the progression of atherosclerosis. Hao Liu, et al. Precis Clin Med. 2026 Jun;9(2). PMC13070710, F2
Possible Homo sapiens genes, matched automatically to the figure's text: MFF, MFN1, MFN2, FIS1, OPA1, BAX, MCU, CGAS, TLR9, NLRP3, AIM2

Caption: Mitochondrial dynamics imbalance activates cytoplasmic innate immune pathways to promote atherosclerotic plaque instability. This figure illustrates the impact of mitochondrial fission and fusion status on mitochondrial function and cytoplasmic innate immune responses, ultimately leading to atherosclerotic plaque instability and rupture. In the “Fission” section on the left, the mitochondrial fission protein Drp1 is recruited by fission factors including mitochondrial fission factor (MFF) and mitochondrial dynamics proteins of 49 and 51 kDa (MiD49/51), resulting in excessive mitochondrial fission, a process involving the IMM protein fission 1 (Fis1). Excessive fission triggers multiple functional abnormalities, including mitochondrial matrix Ca²⁺ overload via the mitochondrial calcium uniporter (MCU), sustained opening of the mPTP promoted by cyclophilin D (CypD), and excessive production of mitochondrial ROS (mtROS) by mitochondrial respiratory chain Complexes I/III. The “Fusion” section in the center depicts the normal mitochondrial fusion process mediated by MFN1/MFN2 and Opa1. Impaired fusion can induce the formation of B-cell lymphoma-2-associated X protein (BAX)/BCL-2 antagonist/killer (BAK) pores on the OMM, leading to the leakage of mtDNA into the cytoplasm. The “Cytoplasmic Innate Immunity” section on the right illustrates that leaked mtDNA activates multiple inflammatory pathways. Firstly, mtDNA activates the cGAS–STING signaling pathway, inducing the phosphorylation of TANK-binding kinase 1 (TBK1) and interferon regulatory factor 3 (IRF3), thereby promoting the production of type-I IFN and IFN-β. Secondly, mtDNA can be recognized by endosomal TLR9, facilitating the release of IL-6 and tumor necrosis factor-alpha (TNF-α). Additionally, mtDNA and mtROS can activate the NLRP3 inflammasome and AIM2 inflammasome, collectively promoting the production of IL-1β. These inflammatory mediators ultimately lead to the instability and rupture of atherosclerotic plaques, as shown by the structural changes of the vascular pathway in the far right of the figure. The image was generated with full licensed BioRender.com
